GK2, glycerol kinase 2 (Homo sapiens)

Lipid-related gene in the LIPID MAPS Proteome Database (LMP006643). Gene ID 2712. UniProt Q14410.

Synonyms: GKP2; GKTA
Alternate names: glycerol kinase 2; glycerokinase 2; glycerol kinase pseudogene 2; glycerol kinase testis specific 2; glycerol kinase, testis specific 2; ATP:glycerol 3-phosphotransferase 2
Map Location: 4q13
EC Number: 2.7.1.30
Catalytic Activity: ATP + glycerol = ADP + sn-glycerol 3- phosphate.
Function: Key enzyme in the regulation of glycerol uptake and metabolism.
Pathway: Polyol metabolism; glycerol degradation via glycerol kinase pathway; sn-glycerol 3-phosphate from glycerol: step 1/1.
Similarity: Belongs to the FGGY kinase family.
Subcellular Location: Mitochondrion outer membrane ; Peripheral membrane protein ; Cytoplasmic side {ECO
KEGG pathways: Glycerolipid metabolism; PPAR signaling pathway
GO function: ATP binding (IEA); glycerol kinase activity (NAS)
GO process: glycerol-3-phosphate metabolic process (IEA); glycerol catabolic process (IEA)
GO component: extracellular vesicular exosome (IDA); mitochondrial outer membrane (IEA)
Domains: Carbohydrate kinase, FGGY, C-terminal; Carbohydrate kinase, FGGY, N-terminal; Carbohydrate kinase, FGGY, conserved site; Glycerol kinase